Automatic matches of the figure's words to Homo sapiens gene names (unchecked): HSPA2, MAPK11, CCT3, MAPK14, MAPK12, CASP3, ANXA3, MYH10, HSPA4, MAPK13, MYH9, MAPK8, CCT7, TP53, AKT3, AKT1, HSPB1, FASN, PDIA3, ANXA5, YWHAQ, MTOR, AKT2, CLU, GSK3B, BAD, S100A6, RPS6, RPS6KB1, AKT1S1, CTSD, CYB5R2, ODF2, TTLL12, ACTL9, DCXR, PATE1, PFKP

Caption: Network of the sperm proteins differentially associated with male age. Green nodes represent the proteins identified in this study whose activity is correlated with age. Pink and blue nodes represent the proteins gathered from the literature search that are upregulated or downregulated in older men, respectively. Red outline represents testis-enriched/specific proteins. Node sizes represent the relative degree of the nodes.
Paper: mTOR Signaling Pathway Regulates Sperm Quality in Older Men. Joana Vieira Silva, et al. Cells. 2019 Jun;8(6):629. PMC6627782, F2
Pathway figure: Network of the sperm proteins differentially associated with male age
